Organism: Homo sapiens
Source: OmniPath curated transcription factor targets

Targets, with the resources that list them (4):
- MMACHC (metabolism of cobalamin associated C): CollecTRI, KEGG, TRRUST; PMID 24011988
- E2F4 (E2F transcription factor 4): CollecTRI, TRRUST; PMID 17612494
- E2F1 (E2F transcription factor 1): CollecTRI, GOA, TRRUST; PMID 17612494, 19763085, 23629655
- CBLC (Cbl proto-oncogene C): KEGG

Transcription factor: HCFC1 (host cell factor C1)
